MNXR119162: ergosterol esterase

Reaction: (9Z)-octadecenoate (MNXM1364393) + H(+) (MNXM1) + ergosterol (MNXM741449) = ergosteryl oleate (MNXM52466) + H2O (WATER)
Mass and charge balanced.
Compounds:
- (9Z)-octadecenoate (MNXM1364393; chebi:30823), C18H33O2, charge -1, SMILES CCCCCCCC/C=C\CCCCCCCC(=O)[O-]
- H(+) (MNXM1; mnx:PROTON), H, charge 1, SMILES [H+]
- ergosterol (MNXM741449; chebi:16933), C28H44O, charge 0, SMILES CC(C)[C@@H](C)/C=C/[C@@H](C)[C@H]1CC[C@H]2C3=CC=C4C[C@@H](O)CC[C@]4(C)[C@H]3CC[C@]12C
- ergosteryl oleate (MNXM52466; chebi:52377), C46H76O2, charge 0, SMILES CCCCCCCC/C=C\CCCCCCCC(=O)O[C@H]1CC[C@@]2(C)C(=CC=C3[C@@H]4CC[C@H]([C@H](C)/C=C/[C@H](C)C(C)C)[C@@]4(C)CC[C@@H]32)C1
- H2O (WATER; mnx:WATER), H2O, charge 0, SMILES [H]O[H]
EC numbers: 3.1.1.13 (sterol esterase)

The same reaction in each source database:
- MetaCyc RXN-15135 (ergosterol esterase): ergosteryl oleate + H2O => ergosterol + oleate + H+
- ModelSEED rxn47572 (ergosterol esterase): H2O + 22E-ergosta-5,7,22-trien-3beta-yl (9Z)-octadec-9-enoate = H+ + Oleate + Ergosterol
